RhaS regulon
Escherichia coli K-12 MG1655, RegulonDB 14.5

The "Rhamnose regulator," RhaS, is a transcription factor involved in L-rhamnose degradation and transport . RhaS alone is able to activate transcription of rha operons, but in the presence of CRP, transcription increases. On the other hand, CRP alone is unable to activate transcription of rha operons in the absence of RhaS. Therefore, these two regulators bind cooperatively to fully activate the operons related with transport and degradation of L-rhamnose . Additionally, synthesis of rha operons is induced when E. coli is grown on L-rhamnose in the absence of glucose and when cellular cyclic AMP levels are high . RhaS is part of the unusual rhaSR operon that encodes two transcriptional regulators, RhaS and RhaR (30% identical), both members of the AraC/XylS family of transcriptional regulators . Apparently, expression of operons involved in transport and degradation of L-rhamnose first requires expression of RhaR, which induces transcription of the rhaSR operon.

Encoded by: rhaS
Also called: RhaS
Active forms: RhaS, RhaS-L-rhamnose DNA-binding transcriptional activator
Effectors that activate it: L-rhamnose
Regulator type: transcription factor
Targets: 6 genes (6 activated, 0 repressed, 0 both)
Site symmetry: asymmetric
Sequences: binding site in capitals, flanks in lower case

Regulated transcription units and genes:
- rhaSR (promoter rhaSp, sigma70): rhaS, DNA-binding transcriptional activator RhaS; rhaR, DNA-binding transcriptional activator RhaR
    activator when bound to L-rhamnose, site cgtggttttcCGTCGAAAATTTAAGGTaagaacctga at -40.0 from the transcription start; strong evidence (binding of purified proteins; gene expression analysis). PMID 19854903, 8230210
    activator when bound to L-rhamnose, site ttcacgctgtATCTTGAAAAATCGACGttttttacgt at -74.0 from the transcription start; strong evidence (binding of purified proteins; gene expression analysis). PMID 19854903, 8230210
    effect not stated, site gcgaataatcAACTTCGTTCTCTGGCCgaggtagcca at 915.0 from the transcription start; strong evidence (a person inferred or reviewed a computer inference of sequence function based on similarity to a consensus sequence.; binding of purified proteins). PMID 17513476
- rhaT (promoter rhaTp, sigma70): rhaT, rhamnose/lyxose:H+ symporter
    effect not stated, site cttttttcagACCTTTCCAGAACAGGCtgtggttagc at -499.0 from the transcription start; strong evidence (a person inferred or reviewed a computer inference of sequence function based on similarity to a consensus sequence.; binding of purified proteins). PMID 17513476
    activator when bound to L-rhamnose, site aatcacccacTTAATGCCGTGATTGCCagtaaatcga at -74.0 from the transcription start; confirmed evidence (a person inferred or reviewed a computer inference of sequence function based on similarity to a consensus sequence.; binding of purified proteins; site mutation; automated inference based on similarity to consensus sequences; gene expression analysis). PMID 17513476, 8757746
    activator when bound to L-rhamnose, site tcgacaacggCGGCAACAGGCGAAAGGttaatcgaca at -41.0 from the transcription start; strong evidence (a person inferred or reviewed a computer inference of sequence function based on similarity to a consensus sequence.; binding of purified proteins; automated inference based on similarity to consensus sequences; gene expression analysis). PMID 17513476, 8757746, 8729576
- rhaSR (promoter rhaSp2, sigma38): rhaS, DNA-binding transcriptional activator RhaS; rhaR, DNA-binding transcriptional activator RhaR
    effect not stated, site gcgaataatcAACTTCGTTCTCTGGCCgaggtagcca at 915.0 from the transcription start; strong evidence (a person inferred or reviewed a computer inference of sequence function based on similarity to a consensus sequence.; binding of purified proteins). PMID 17513476
    activator when bound to L-rhamnose, site ttcacgctgtATCTTGAAAAATCGACGttttttacgt at -74.0 from the transcription start; strong evidence (binding of purified proteins; gene expression analysis). PMID 19854903, 8230210
    activator when bound to L-rhamnose, site cgtggttttcCGTCGAAAATTTAAGGTaagaacctga at -40.0 from the transcription start; strong evidence (binding of purified proteins; gene expression analysis). PMID 19854903, 8230210
- rhaBAD (promoter rhaBp, sigma70): rhaB, rhamnulokinase; rhaA, L-rhamnose isomerase; rhaD, rhamnulose-1-phosphate aldolase
    activator when bound to L-rhamnose, site ccattttcctGTCAGTAACGAGAAGGTcgcgaattca at -40.0 from the transcription start; confirmed evidence (a person inferred or reviewed a computer inference of sequence function based on similarity to a consensus sequence.; binding of purified proteins; binding of cellular extracts; site mutation; gene expression analysis). PMID 10852886, 17513476, 8230210, 10464186, 11073923, 15342598, 7966303
    activator when bound to L-rhamnose, site catcacgttcATCTTTCCCTGGTTGCCaatggcccat at -73.0 from the transcription start; confirmed evidence (a person inferred or reviewed a computer inference of sequence function based on similarity to a consensus sequence.; binding of purified proteins; site mutation; gene expression analysis). PMID 10464186, 10852886, 11073923, 15342598, 17513476, 7966303, 8230210
